EC 6.2.1.70: L-threonine--[L-threonyl-carrier protein] ligase

Reaction catalysed:
- holo-[peptidyl-carrier protein] + L-threonine + ATP = L-threonyl-[peptidyl-carrier protein] + AMP + diphosphate
Comments:
- The adenylation domain of the enzyme catalyzes the activation of L-threonine to (L-threonyl)adenylate, followed by the transfer of the activated compound to the free thiol of a phosphopantetheine arm of a peptidyl-carrier protein domain.
- The peptidyl-carrier protein domain may be part of the same protein (as in the case of DhbF in bacillibactin biosynthesis), or of a different protein (as in the case of PmsD in pseudomonine biosynthesis).
- This activity is often found as part of a larger non-ribosomal peptide synthase.
Class: Ligases (EC 6.-.-.-) > Forming carbon-sulfur bonds (EC 6.2.-.-) > Acid--thiol ligases (EC 6.2.1.-)
Rhea reactions: holo-[peptidyl-carrier protein] + L-threonine + ATP = L-threonyl-[peptidyl-carrier protein] + AMP + diphosphate (RHEA:61688)
Cofactors recorded on its proteins: pantetheine 4'-phosphate (2)
Pathways recorded on its proteins:
- Siderophore biosynthesis; bacillibactin biosynthesis (1)
- Siderophore biosynthesis; pseudomonine biosynthesis (1)

Swiss-Prot proteins (3 in 3 organisms):
- Bacillus subtilis (strain 168): dhbF (P45745)
- Pseudomonas entomophila (strain DSM 28517 / CCUG 61470 / CECT 7985 / L48): pmsD (Q1IAL0)
- Pseudomonas syringae pv. syringae: syrB1 (Q52400)
